Growth factors and hormones in beta cell proliferation
Organism: Homo sapiens. WikiPathways WP5385.
Classified as: calcium/calcium-mediated signaling pathway; type B pancreatic cell; insulin signaling pathway; transforming growth factor-beta superfamily mediated signaling pathway; phosphatidylinositol 3-kinase-Akt signaling pathway; Ras family mediated signaling pathway

Several growth factors and hormones interact with particular beta-cell receptors to start intracellular signaling pathways that encourage cell division and growth. Hormones including prolactin (PRL), thyroid hormone (TH), growth hormone (GH), glucagon-like peptide-1 (GLP-1), insulin-like growth factor-1 (IGF-1), and others have been closely linked. The modulation of B-cell proliferation has been linked to growth factors such as IGF-1, members of the epidermal growth factor (EGF) family, nerve growth factor (NGF), members of the transforming growth factor (TGF)-superfamily, placental growth factor (PLGF), and their corresponding receptors. This pathway provides information on how these various factors are realized. The figure is based on Jiang et al. (2018, doi: 10.3892/etm.2018.6603).

Interactions:
- Ca²⁺ binds CaM (PMID 32210952)
- CaM stimulates (NFAT, CRTC2) (PMID 22814600, 21940781, 32210952)
- (NFAT, CRTC2) stimulates PI3K (PMID 21940781)
- (NFAT, CRTC2) stimulates (Cyclin D, Cyclin A, cMyc, CDK2, CDK4, FOXM1) (PMID 22814600)
- PI3K stimulates (AKT1, AKT2, AKT3) (PMID 21109194)
- (AKT1, AKT2, AKT3) stimulates FOXO1 (PMID 25895469)
- (AKT1, AKT2, AKT3) stimulates Rab43 (PMID 27044861)
- (AKT1, AKT2, AKT3) stimulates Proliferation (PMID 25924650)
- FOXO1 -| PDX1 (PMID 30233674)
- PDX1 stimulates Proliferation (PMID 30233674)
- Rab43 stimulates Proliferation (PMID 27044861)
- (Cyclin D, Cyclin A, cMyc, CDK2, CDK4, FOXM1) stimulates Proliferation (PMID 22814600)
- PLGF (PGF) binds FLT1 (PMID 25924650)
- FLT1 stimulates (AKT1, AKT2, AKT3) (PMID 25924650)
- TGFB1 binds TGFB1R (TGFBR1) (PMID 25233132)
- TGFB1R (TGFBR1) stimulates SMAD7 (PMID 25233132)
- SMAD7 stimulates (AKT1, AKT2, AKT3) (PMID 24639504)
- DLK1 binds Pref-1R (PMID 27044861)
- Pref-1R stimulates (ERK 1 (MAPK3), ERK 2 (MAPK1)) (PMID 27044861)
- (ERK 1 (MAPK3), ERK 2 (MAPK1)) stimulates FOXO1 (PMID 26616456)
- (ERK 1 (MAPK3), ERK 2 (MAPK1)) stimulates EZH2 (PMID 21993628)
- EZH2 -| P16ink4a (CDKN2A) (PMID 21993628)
- P16ink4a (CDKN2A) stimulates Proliferation (PMID 21993628)
- PDGFA binds PDGFRA (PMID 21993628)
- PDGFRA stimulates KRAS (PMID 21993628)
- KRAS stimulates BRAF (PMID 25133424)
- KRAS stimulates RASSF1 (PMID 25133424)
- BRAF stimulates (ERK 1 (MAPK3), ERK 2 (MAPK1)) (PMID 25133424)
- RASSF1 -| Proliferation (PMID 25133424)
- IGF-1 (IGF1) binds IGF-1R (IGF1R) (PMID 20807437)
- IGF-1R (IGF1R) stimulates KRAS (PMID 20807437)
- Insulin binds IR (INSR) (PMID 30233674)
- IR (INSR) stimulates KRAS (PMID 30233674)
- T4 binds TRs (PMID 24623499)
- TRs stimulates T3 (PMID 24623499)
- T3 stimulates (ERK 1 (MAPK3), ERK 2 (MAPK1)) (PMID 24623499)

Genes and proteins (30): PDX1, MAPK3, PDGFRA, TGFB1, AKT1, TGFBR1, KRAS, CDKN2A, INS, PDGFA, EZH2, BRAF, IGF1R, SMAD7, PGF, RAB43, CRTC2, FLT1, FOXO1, INSR, IGF1, DLK1, RASSF1, MYC, CDK2, CDK4, FOXM1, MAPK1, AKT2, AKT3

Metabolites: T3, T4, Ca²⁺

Diagram labels: Beta cell
Notes on components:
- PDX1: "Pdx1" originally
- PI3K: The InterPro indentifier for the family was selected, as no specifc protein of the family was stated in the publication.
- Cyclin D: There are two types of Cyclin D: D1,D2 and D3. There is no specifcation about which type is important and no InterPro identifiers is found.
- PDGFRA: In contrast to the pathway figure, the specific receptor was included as DataNode. "PDGFR-a" originally.
- Pref-1R: No identifier was found.
- KRAS: "K-Ras" originally
- NFAT: The InterPro indentifier for the family was selected, as no specifc protein of the family was stated in the publication.
- PDGFA: "PDGFa" originally
- BRAF: "B-Raf" originally
- IGF-1R (IGF1R): In contrast to the pathway figure, the specific receptor was included as DataNode.
- SMAD7: "Smad7" originally
- FLT1: The pathway figure names the receptor for PLGF as PLGF. The UniProt websites states that the receptor for PLGF is VEGFR-1. But the original publication (PMID: 25924650) states VEGFR-1 as receptor. "VEGFR-1" originally.
- IR (INSR): In contrast to the pathway figure, the specific receptor was included as DataNode.
- Cyclin A: There are two types of Cyclin A: A1 and A2. There is no specifcation about which type is important and no InterPro identifiers is found.
- DLK1: "Pref-1" originally. Synonyms: Dlk-1
- RASSF1: "Rasf1a" originally
- CaM: UniProt provides different types of Calmodulin proteins. The publication does not state which CaM is involved in the ß-proliferation. While searching for a family identifier with InterPro, no results were retrieved.
Literature for components:
- PDX1: PMID 21993628, 30233674
- ERK 1 (MAPK3): PMID 17414058
- PDGFRA: PMID 21993628
- TGFB1: PMID 25233132
- T3: PMID 24623499
- TGFB1R (TGFBR1): PMID 25233132
- TRs: PMID 24623499
- KRAS: PMID 25133424
- P16ink4a (CDKN2A): PMID 21993628
- Insulin: PMID 30233674
- PDGFA: PMID 21993628
- EZH2: PMID 21993628
- BRAF: PMID 25133424
- IGF-1R (IGF1R): PMID 20807437
- SMAD7: PMID 24639504
- IR (INSR): PMID 30233674
- IGF-1 (IGF1): PMID 20807437
- RASSF1: PMID 25133424
References:
- Cerf ME et al. (2007) Compromised beta-cell development and beta-cell dysfunction in weanling offspring from dams maintained on a high-fat diet during gestation. Pancreas. PMID 17414058
- Goodyer WR et al. (2012) Neonatal β cell development in mice and humans is regulated by calcineurin/NFAT. Dev Cell. PMID 22814600
- Chamberlain CE et al. (2014) Menin determines K-RAS proliferative outputs in endocrine cells. J Clin Invest. PMID 25133424
- Kim TK et al. (2014) Triiodothyronine induces proliferation of pancreatic β-cells through the MAPK/ERK pathway. Exp Clin Endocrinol Diabetes. PMID 24623499
- Chen H et al. (2011) PDGF signalling controls age-dependent proliferation in pancreatic β-cells nature10502. PMID 21993628
- Demozay D et al. (2011) Specific glucose-induced control of insulin receptor substrate-2 expression is mediated via Ca2+-dependent calcineurin/NFAT signaling in primary pancreatic islet β-cells. Diabetes. PMID 21940781
- Li J et al. (2015) Pre-Eclampsia-Associated Reduction in Placental Growth Factor Impaired Beta Cell Proliferation Through PI3k Signalling. Cell Physiol Biochem. PMID 25924650
- Kaneko K et al. (2010) Class IA phosphatidylinositol 3-kinase in pancreatic β cells controls insulin secretion by multiple mechanisms. Cell Metab. PMID 21109194
- Gao Y et al. (2016) Effects of phycocyanin on INS-1 pancreatic β-cell mediated by PI3K/Akt/FoxO1 signaling pathway. Int J Biol Macromol. PMID 26616456
- Xiao X et al. (2014) M2 macrophages promote beta-cell proliferation by up-regulation of SMAD7. Proc Natl Acad Sci U S A. PMID 24639504
- Jiang WJ et al. (2018) Cellular signaling pathways regulating β-cell proliferation as a promising therapeutic target in the treatment of diabetes. Exp Ther Med. PMID 30233674
- Blum B et al. (2014) Reversal of β cell de-differentiation by a small molecule inhibitor of the TGFβ pathway. Elife. PMID 25233132
- Rhee M et al. (2016) Preadipocyte factor 1 induces pancreatic ductal cell differentiation into insulin-producing cells. Sci Rep. PMID 27044861
- Wang H et al. (2010) EGF regulates survivin stability through the Raf-1/ERK pathway in insulin-secreting pancreatic β-cells. BMC Mol Biol. PMID 20807437
- Wang C et al. (2015) Exendin-4 Promotes Beta Cell Proliferation via PI3k/Akt Signalling Pathway. Cell Physiol Biochem. PMID 25895469
- Park YJ et al. (2020) The Role of Calcium-Calcineurin-NFAT Signaling Pathway in Health and Autoimmune Diseases. Front Immunol. PMID 32210952